LMP014464, oxysterol binding protein-like 3 (Macaca mulatta)

Lipid-related gene in the LIPID MAPS Proteome Database (LMP014464).

Map Location: chromosome:3